# Amygdalin
KEGG compound C08325
Also called: (R)-Amygdalin; (R)-Amygdaloside; (R)-Laenitrile

Properties
- Formula: C20H27NO11
- Exact mass: 457.1584
- Mol weight: 457.43

Reactions
- Prunasin + D-Glucose <=> Amygdalin + H2O (R02985, EC 3.2.1.117, 3.2.1.21)
- Prunasin + UDP-glucose <=> Amygdalin + UDP (R10639)

Pathways
- Cyanoamino acid metabolism (map00460)
- Metabolic pathways (map01100)
- Biosynthesis of secondary metabolites (map01110)

Classification
- Phytochemical compounds > Amino acid related compounds > Cyanogenic glucosides > Cyanogenic glucosides derived from phenylalanine
- Natural toxins > Phytotoxins > Glycosides > Cyanogenic glycosides
- Glycosides > O-glycosides > Cyanogenic glycosides

Cross-references
- CAS: 29883-15-6
- PubChem: 10523
- ChEBI: 17019
- KNApSAcK: C00001437
- J-GLOBAL: J21.549J
